ketogenesis

Organism: Mus musculus
Source: MouseCyc (gene list; steps from MetaCyc)

Genes (8): Acat1, Acat2, Hmgcs2, Hmgcs1, Hmgcl, Hmgcll1, Bdh2, Bdh1

Identifier: PWY3FA-941
